Relations of Homo sapiens ARRB1 in Comparative Toxicogenomics Database, through Pathway Commons
Gene-to-gene relations here were derived automatically, often by joining two papers through a shared chemical. They need not mean that one gene acts on the other.

ARRB1 changes the state of MAPK1 [PMID 3287375, 9228083, 12068308, 15035987, 15630448, 16364920 and 28 more]; MAPK3 [PMID 3287375, 9228083, 12068308, 15035987, 15630448, 16364920 and 28 more]; MMP1 [PMID 19337515]; RAF1 [PMID 16862215]; RB1 [PMID 16862215]; SRC [PMID 16862215, 30322873].
ARRB1 controls expression of MIR125A [PMID 24334028]; MIR150 [PMID 24334028]; MIR190A [PMID 24334028]; MIR214 [PMID 24334028]; MMP1 [PMID 19337515].
ARRB1 has its expression controlled by NOG [PMID 27188386].
ARRB1 has its state changed by ALOX5 [PMID 12629151, 33288675].
ARRB1 is affected by (-)-epigallocatechin 3-gallate [PMID 22079256]; 2,2',4,4'-Tetrabromodiphenyl ether [PMID 31675489]; 2,3,7,8-tetrachlorodibenzodioxine [PMID 20106945, 21632981, 33387578]; 2,4,6-tribromophenol [PMID 31675489]; 2,4-dibromophenyl 2,4,6-tribromophenyl ether [PMID 31675489]; 5-aza-2'-deoxycytidine [PMID 23300844]; AH23848 [PMID 19407222]; Aflatoxin B2 alpha [PMID 30157460]; Bisphenol B [PMID 34186270]; Copper [PMID 20971185, 30911355]; Delta(9)-tetrahydrocannabinol [PMID 31024316]; Glyphosate [PMID 31295307]; N(alpha)-methyl-L-tryptophan [PMID 31054353]; O-methyleugenol [PMID 32234424]; aflatoxin B1 [PMID 30157460]; aldehyde [PMID 25014914]; alprenolol [PMID 18787115]; amphotericin B [PMID 28534445]; aristolochic acid A [PMID 33212167]; belinostat [PMID 26272509, 27188386]; benzo[a]pyrene [PMID 19770486, 20064835, 22228805, 30157460, 32234424]; benzo[e]pyrene [PMID 30157460]; bisphenol A [PMID 27685785, 31601247, 32145629, 34186270]; bisphenol F [PMID 34186270]; bortezomib [PMID 20977926].
ARRB1 is affected by butanal [PMID 26079696]; caffeine [PMID 35688186]; carteolol [PMID 37120125]; carvedilol [PMID 18787115, 24334028]; chelator [PMID 30911355]; cisplatin [PMID 23300844, 27392435]; colforsin daropate hydrochloride [PMID 24334028]; cyclosporin A [PMID 19770486, 25562108]; decabromodiphenyl ether [PMID 31675489]; diuron [PMID 35967413]; dopamine [PMID 31024316]; dorsomorphin [PMID 27188386]; doxorubicin [PMID 29803840]; entinostat [PMID 26272509, 27188386]; isoprenaline [PMID 18787115]; leukotriene D4 [PMID 33288675]; mercury dibromide [PMID 26272509, 27188386]; methapyrilene [PMID 30157460]; methotrexate [PMID 24449571]; methyl methanesulfonate [PMID 23649840]; metoprolol [PMID 24334028]; nickel sulfate [PMID 22714537]; ouabain [PMID 16412265]; p-chloromercuribenzoic acid [PMID 26272509]; panobinostat [PMID 26272509, 27188386].
ARRB1 is affected by paracetamol [PMID 22230336]; pentanal [PMID 26079696]; phenylmercury acetate [PMID 26272509, 27188386]; potassium chromate [PMID 22079256]; propanal [PMID 26079696]; protein kinase inhibitor [PMID 26670611]; quercetin [PMID 21632981]; silicon dioxide [PMID 25895662]; sodium arsenite [PMID 34032870]; trichostatin A [PMID 24935251, 26272509, 27188386]; valproic acid [PMID 23179753, 24383497, 24935251, 26272509, 27188386, 28001369].
ARRB1 is in a complex with ADRB1; CYSLTR2; DROSHA; HNRNPA1; IL1R1; SRC; TNFRSF1A.